Curated model of A. baumannii ATCC 19606 (BioModels MODEL2406250008): Alanine, aspartate and glutamate metabolism; rn00330 Arginine and proline metabolism; rn01100 Metabolic pathways; rn01110 Biosynthesis of secondary metabolites; rn01230 Biosynthesis of amino acids
Organism: Acinetobacter baumannii ATCC 19606 = CIP 70.34 = JCM 6841
2 reactions and 2 genes.

1. L-Citrulline:L-aspartate ligase (AMP-forming) (R01954), EC 6.3.4.5
   L-Citrulline + L-Aspartate + ATP -> AMP + Diphosphate + N-(L-Arginino)succinate  (cytoplasm)
   Genes: PROKKA_00037

2. 2-(Nomega-L-arginino)succinate arginine-lyase (fumarate-forming) (R01086), EC 4.3.2.1
   N-(L-Arginino)succinate -> Fumarate + L-Arginine  (cytoplasm)
   Genes: PROKKA_00866

Genes: PROKKA_00866, PROKKA_00037